Organism: Escherichia coli K-12 MG1655
General function: plasma membrane

## Gene Ontology
Function: integral component of membrane; plasma membrane

Protein: Uncharacterized protein YggT (yggT, b2952, UniProt P64564)